# hsa-miR-4644

Organism: Homo sapiens
Source: miRTarBase
Content: experimentally tested microRNA to target interactions; genes are those of the organism named

Repressed targets with strong evidence (1):
- UBIAD1 (UbiA prenyltransferase domain containing 1): Luciferase reporter assay, Western blotting, qRT-PCR; PMID 33194029

Weak evidence from HITS-CLIP, PMID 19536157 (6):
- TAOK1 (TAO kinase 1)
- C10orf105 (chromosome 10 open reading frame 105)
- H2BC26 (H2B clustered histone 26)
- BHLHA15 (basic helix-loop-helix family member a15)
- SLC38A1 (solute carrier family 38 member 1)
- IFTAP (intraflagellar transport associated protein)

Weak evidence from HITS-CLIP, PMID 22927820 (1):
PKD1

Weak evidence from HITS-CLIP, PMID 23313552 (6):
- ARID5B (AT-rich interaction domain 5B)
- ATP6AP1 (ATPase H+ transporting accessory protein 1)
- CAPZB (capping actin protein of muscle Z-line subunit beta)
- PHLDA2 (pleckstrin homology like domain family A member 2)
- STK38 (serine/threonine kinase 38)
- ZBTB44 (zinc finger and BTB domain containing 44)

Weak evidence from HITS-CLIP, PMID 23706177 (1):
ABCA2

Weak evidence from HITS-CLIP, PMID 23824327 (5):
CD180 UMPS LYPLA1 FAM53C PKNOX2

Weak evidence from HITS-CLIP, PMID 24906430 (1):
BTBD9

Weak evidence from HITS-CLIP, PMID 27418678 (2):
IFFO2, NEUROD1

Weak evidence from PAR-CLIP, PMID 20371350 (19):
PLAGL2, PEDS1, LY6H, CSF1, GFPT1, DCUN1D3, FAM228A, RPP25, UBE2V1, SLC30A7, LPCAT3, RAB40C, CNTNAP2, PEDS1-UBE2V1, IGFBP5, TMEM184A, CTDNEP1, PRELP, TMEM109

Weak evidence from PAR-CLIP, PMID 21572407 (8):
- CCND2 (cyclin D2)
- COCH (cochlin)
- ENPP5 (ectonucleotide pyrophosphatase/phosphodiesterase family member 5)
- INCENP (inner centromere protein)
- MRPL34 (mitochondrial ribosomal protein L34)
- PLPP3 (phospholipid phosphatase 3)
- SUOX (sulfite oxidase)
- TXLNG (taxilin gamma)

Weak evidence from PAR-CLIP, PMID 22012620 (2):
MDM2, TMEM86A

Weak evidence from PAR-CLIP, PMID 22100165 (3):
ST6GAL2, HDX, OAS2

Weak evidence from PAR-CLIP, PMID 22291592 (1):
- EDAR (ectodysplasin A receptor)

Weak evidence from PAR-CLIP, PMID 23446348 (10):
- BACH1 (BTB domain and CNC homolog 1)
- CALM3 (calmodulin 3)
- DCLK2 (doublecortin like kinase 2)
- FAM241A (family with sequence similarity 241 member A)
- KIF6 (kinesin family member 6)
- RAB32 (RAB32, member RAS oncogene family)
- RAB5B (RAB5B, member RAS oncogene family)
- RAMAC (RNA guanine-7 methyltransferase activating subunit)
- SHISA9 (shisa family member 9)
- TIGIT (T cell immunoreceptor with Ig and ITIM domains)

Weak evidence from PAR-CLIP, PMID 23592263 (118):
ABCC5, ADD2, AFF2, AGO2, AHCYL2, ALDH9A1, AMOTL2, AR, ARHGAP39, ARHGEF6, ARID1A, ARIH1, B4GALT5, BASP1, BNC2, BTBD3, BTG2, CADM1, CASKIN1, CCDC86, CDK14, CELF1, CHRDL1, CHST11, CNOT6L,
CREB3L2, CSNK1E, CYP2W1, DLGAP4, DLX6, DNAJC10, DPF1, DUSP7, EFNA1, EIF5AL1, ELAVL3, ELOVL1, ENTPD7, EPS15L1, G3BP1, GATA6, GDF5-AS1, GFRAL, GLI4, GPR137C, GRWD1, GXYLT2, HAAO, HACE1, HHIP,
HSD11B1L, IGDCC4, ILRUN, IP6K1, IQSEC2, KBTBD3, KHSRP, KLF16, LRP3, MCRIP1, METTL22, MEX3A, MIEF1, MIMS1, MRAS, MRE11, MYBL1, MYH14, NRG4, PABPC1L2A, PABPC1L2B, PDE4A, POGK, POTED, POU2F1,
PPP2R1B, PRRT2, PSME3, PTGR3, RANBP10, RAPGEF1, SACK1G, SAMD4B, SBK1, SCD, SLC25A28, SLC26A9, SLC29A2, SLITRK5, SOD2, SPATA2, SREBF2, STX6, SUGT1, SYT2, SYT7, TAGLN2, TBC1D13, TEX261, TFDP1,
TIGD5, TLE3, TM9SF1, TMEM214, TMOD3, TMPRSS5, TNRC6A, TP53, TSPYL4, USB1, USF3, VPS39, WDTC1, ZC3H12B, ZFYVE27, ZNF385A, ZNF444, ZNF561

Weak evidence from PAR-CLIP, PMID 24398324 (9):
HOXC6 RBPJL ANKRD45 CCDC88A ZNF606 SRCAP TERB2 IKBKG ZC3H11A

Weak evidence from PAR-CLIP, PMID 26701625 (46):
- WSB2 (WD repeat and SOCS box containing 2)
- RALBP1 (ralA binding protein 1)
- HOXB6 (homeobox B6)
- PPP2R5D (protein phosphatase 2 regulatory subunit B'delta)
- CAPNS1 (calpain small subunit 1)
- ITM2C (integral membrane protein 2C)
- PTK7 (protein tyrosine kinase 7 (inactive))
- PLCD1 (phospholipase C delta 1)
- ONECUT3 (one cut homeobox 3)
- RBM38 (RNA binding motif protein 38)
- E2F6 (E2F transcription factor 6)
- FZD7 (frizzled class receptor 7)
- SOCS7 (suppressor of cytokine signaling 7)
- SF1 (splicing factor 1)
- CGN (cingulin)
- LASP1 (LIM and SH3 protein 1)
- NAB2 (NGFI-A binding protein 2)
- CEBPB (CCAAT enhancer binding protein beta)
- DLG5 (discs large MAGUK scaffold protein 5)
- HNRNPA0 (heterogeneous nuclear ribonucleoprotein A0)
- PTMA (prothymosin alpha)
- PKM (pyruvate kinase M1/2)
- COL1A1 (collagen type I alpha 1 chain)
- TGFBR3L (transforming growth factor beta receptor 3 like)
- MLF2 (myeloid leukemia factor 2)
- ZNF251 (zinc finger protein 251)
- TM9SF4 (transmembrane 9 superfamily member 4)
- PLD3 (phospholipase D family member 3)
- RAB1B (RAB1B, member RAS oncogene family)
- FOSL1 (FOS like 1, AP-1 transcription factor subunit)
- KDM2A (lysine demethylase 2A)
- CDC37 (cell division cycle 37, HSP90 cochaperone)
- ATAD3C (ATPase family AAA domain containing 3C)
- PTPA (protein phosphatase 2 phosphatase activator)
- SELENON (selenoprotein N)
- ATXN1L (ataxin 1 like)
- EIF4H (eukaryotic translation initiation factor 4H)
- GPR107 (G protein-coupled receptor 107)
- SLC6A17 (solute carrier family 6 member 17)
- SETD1B (SET domain containing 1B, histone lysine methyltransferase)
- CBX6 (chromobox 6)
- LUZP1 (leucine zipper protein 1)
- PFKFB3 (6-phosphofructo-2-kinase/fructose-2,6-biphosphatase 3)
- FGFR1 (fibroblast growth factor receptor 1)
- SRD5A3 (steroid 5 alpha-reductase 3)
- SUPT4H1 (SPT4 homolog, DSIF elongation factor subunit)

Weak evidence from PAR-CLIP, PMID 27292025 (13):
- GIPC1 (GIPC PDZ domain containing family member 1)
- ISCU (iron-sulfur cluster assembly enzyme)
- LNPEP (leucyl and cystinyl aminopeptidase)
- MDC1 (mediator of DNA damage checkpoint 1)
- MICAL2 (microtubule associated monooxygenase, calponin and LIM domain containing 2)
- MORC4 (MORC family CW-type zinc finger 4)
- MRPS21 (mitochondrial ribosomal protein S21)
- PDZD4 (PDZ domain containing 4)
- SFMBT2 (Scm like with four mbt domains 2)
- SIGLEC10 (sialic acid binding Ig like lectin 10)
- SLC7A8 (solute carrier family 7 member 8)
- TMEM9 (transmembrane protein 9)
- ZNF512B (zinc finger protein 512B)
